MNXR109661: R05534

Reaction: 5,6-Dichloro-1,3-cyclohexadiene + 2 chloride = delta-3,4,5,6-Tetrachlorocyclohexene
Not balanced or not checked.
Compounds:
- 5,6-Dichloro-1,3-cyclohexadiene (MNXM5548; chebi:1997), C6H6Cl2, charge 0, SMILES ClC1C=CC=CC1Cl
- chloride (MNXM735978; chebi:17996), Cl, charge -1, SMILES [Cl-]
- delta-3,4,5,6-Tetrachlorocyclohexene (MNXM739877; keggC:C06989), C6H6Cl4, charge 0, SMILES ClC1C=CC(Cl)C(Cl)C1Cl

The same reaction in each source database:
- KEGG R05534: delta-3,4,5,6-Tetrachlorocyclohexene <=> 5,6-Dichloro-1,3-cyclohexadiene + 2 Cl-
- ModelSEED rxn03823 (R05534): 3,4,5,6-Tetrachlorocyclohexene = 2 Cl- + 5,6-Dichloro-1,3-cyclohexadiene
